Caption: Schematic diagram of the As-mediated regulatory network in nitrogen metabolism, stress tolerance, and immunity in plants. This figure was generated using AI tools (ChatGPT-4o) and manually refined to ensure scientific accuracy. Nitrogen Signaling: The NLP transcription factors (e.g., NLP7) directly activate ASN genes in response to nitrate/ammonium status. ABA Stress Signaling and ABRE/AREB Elements: Induction of ASN expression (e.g., TaASN1, MaAS) under drought and osmotic stress via ABA-dependent pathways and promoter ABRE elements is documented. ROS Signaling: H2O2−induced ASN expression (e.g., NbASN) and the role of AS in redox homeostasis through glutathione synthesis are established. SA Signaling: The catalytic product glutamate (Glu) from AS serves as a direct substrate for the ICS pathway of SA biosynthesis, linking AS activity to systemic acquired resistance. Growth vs. Stress Switch: The dual role of AS in promoting growth under optimal conditions and redirecting nitrogen to stress tolerance under adversity is supported by phenotypic analysis of mutants and overexpression lines across species
Paper: The Multifaceted Functions of Plant Asparagine Synthetase: Regulatory Mechanisms and Functional Diversity in Growth and Defense. Gang Qiao, et al. Plants (Basel). 2026 Feb;15(3). PMC12899330, F1
Pathway figure: As-mediated regulatory network in nitrogen metabolism, stress tolerance, and immunity in plants
